Curated chemical-gene interactions, Comparative Toxicogenomics Database
Organism: Rattus norvegicus

The compound results in decreased activity of protein:
- Maoa, Maob (PMID 15120460)

The compound results in decreased expression of protein:
- Tac1 (PMID 6205719)

Interactions in context:
- the compound inhibits the reaction [Dietary Fats results in decreased expression of ADIPOQ protein] (PMID 25087745)
- the compound inhibits the reaction [beryllium nitrate results in decreased expression of ALB protein] (PMID 17429802)
- sodium-4,5-dihydroxy-1,3-benzene disulfonate promotes the reaction [the compound inhibits the reaction [beryllium nitrate results in decreased expression of ALB protein]] (PMID 17429802)
- the compound inhibits the reaction [Dietary Fats results in decreased activity of CAT protein] (PMID 25087745)
- the compound inhibits the reaction [beryllium nitrate results in increased activity of GPT protein] (PMID 17429802)
- sodium-4,5-dihydroxy-1,3-benzene disulfonate promotes the reaction [the compound inhibits the reaction [beryllium nitrate results in increased activity of GPT protein]] (PMID 17429802)
- the compound inhibits the reaction [Dietary Fats results in increased expression of HMGCR protein] (PMID 25087745)
- [the compound co-treated with Cimetidine co-treated with Pyruvates] inhibits the reaction [Puromycin Aminonucleoside results in increased expression of HMOX1 protein] (PMID 12806184)
- the compound inhibits the reaction [Dietary Fats results in increased expression of INS1 protein] (PMID 25087745)
- the compound inhibits the reaction [Dietary Fats results in decreased expression of LCAT protein] (PMID 25087745)
- the compound inhibits the reaction [Dietary Fats results in increased expression of LEP protein] (PMID 25087745)
- the compound inhibits the reaction [Dietary Fats results in decreased expression of LPL protein] (PMID 25087745)
- [the compound co-treated with Cimetidine co-treated with Pyruvates] inhibits the reaction [Puromycin Aminonucleoside results in decreased expression of SLC9A3 protein] (PMID 12806184)

Effects on cell and tissue processes:
- [sodium-4,5-dihydroxy-1,3-benzene disulfonate co-treated with the compound] inhibits the reaction [beryllium nitrate results in increased cholesterol biosynthetic process], in Liver (PMID 17429802)
- [sodium-4,5-dihydroxy-1,3-benzene disulfonate co-treated with the compound] inhibits the reaction [beryllium nitrate results in increased cholesterol biosynthetic process], in Kidney (PMID 17429802)
- the compound inhibits the reaction [Dietary Fats results in decreased glutathione biosynthetic process], in Liver (PMID 25087745)
- [sodium-4,5-dihydroxy-1,3-benzene disulfonate co-treated with the compound] inhibits the reaction [beryllium nitrate results in decreased glutathione biosynthetic process], in Liver (PMID 17429802)
- the compound inhibits the reaction [Dietary Fats results in decreased glutathione peroxidase activity], in Liver (PMID 25087745)
- the compound inhibits the reaction [beryllium nitrate results in decreased glycogen biosynthetic process], in Kidney (PMID 17429802)
- the compound inhibits the reaction [beryllium nitrate results in decreased glycogen biosynthetic process], in Liver (PMID 17429802)
- [sodium-4,5-dihydroxy-1,3-benzene disulfonate co-treated with the compound] inhibits the reaction [beryllium nitrate results in decreased glycogen biosynthetic process], in Kidney (PMID 17429802)
- [sodium-4,5-dihydroxy-1,3-benzene disulfonate co-treated with the compound] inhibits the reaction [beryllium nitrate results in decreased glycogen biosynthetic process], in Liver (PMID 17429802)
- the compound inhibits the reaction [beryllium nitrate results in increased L-aspartate:2-oxoglutarate aminotransferase activity], in Blood (PMID 17429802)
- sodium-4,5-dihydroxy-1,3-benzene disulfonate promotes the reaction [the compound inhibits the reaction [beryllium nitrate results in increased L-aspartate:2-oxoglutarate aminotransferase activity]], in Blood (PMID 17429802)
- the compound inhibits the reaction [beryllium nitrate results in increased lipid catabolic process], in Liver (PMID 17429802)
- the compound inhibits the reaction [beryllium nitrate results in increased lipid catabolic process], in Kidney (PMID 17429802)
- sodium-4,5-dihydroxy-1,3-benzene disulfonate promotes the reaction [the compound inhibits the reaction [beryllium nitrate results in increased lipid catabolic process]], in Liver (PMID 17429802)
- sodium-4,5-dihydroxy-1,3-benzene disulfonate promotes the reaction [the compound inhibits the reaction [beryllium nitrate results in increased lipid catabolic process]], in Kidney (PMID 17429802)
- the compound results in decreased positive regulation of cell population proliferation, in Hepatocytes, Cells, Cultured (PMID 28341137)
- the compound inhibits the reaction [Dietary Fats results in decreased superoxide dismutase activity], in Liver (PMID 25087745)
- the compound inhibits the reaction [beryllium nitrate results in increased triglyceride biosynthetic process], in Liver (PMID 17429802)
- the compound inhibits the reaction [beryllium nitrate results in increased triglyceride biosynthetic process], in Kidney (PMID 17429802)
- sodium-4,5-dihydroxy-1,3-benzene disulfonate promotes the reaction [the compound inhibits the reaction [beryllium nitrate results in increased triglyceride biosynthetic process]], in Liver (PMID 17429802)
- sodium-4,5-dihydroxy-1,3-benzene disulfonate promotes the reaction [the compound inhibits the reaction [beryllium nitrate results in increased triglyceride biosynthetic process]], in Kidney (PMID 17429802)

Compound: piperine (MeSH C008922)
